Proposed mechanism of the interplay between mitochondrial complex II and FH in the stabilization of the HIFA signaling pathway
Emerging role of dopamine in neovascularization of pheochromocytoma and paraganglioma. Thamara E. Osinga, et al. FASEB J. 2017 Jun;31(6):2226-2240. PMC5434646, Figure 6

Proposed mechanism of the interplay between mitochondrial complex II and FH in the stabilization of the HIF-α signaling pathway. Mitochondrial complex II, located on the inner mitochondrial membrane, consists of SDH-proteins and catalyzes the conversion of succinate to fumarate. FH, another mitochondrial enzyme, converts succinate to malate. In the case of a mutation in one of the SDH subunits (SDHA, SDHB, SDHC, or SDHD gene mutations) or FH genes, the intracellular concentration of succinate and fumarate rise, resulting in inhibition of 2-oxyglutarate-dependent dioxygenases, including PHD, KDMs, and the TET enzymes, and leading to HIF-stimulated increase of transcription of the gene encoding TH, and to hypermethylation of the DA D2-receptor gene (, , , , , ).

Text mining of the figure suggests these Homo sapiens genes: SDHA, SDHB, SDHC, SDHD, FH, TH
